protein N-terminal asparagine amidohydrolase
KEGG reaction R11559

## Equation
L-Asparaginyl-protein + H2O <=> L-Aspartyl-protein + Ammonia

## Compounds
  H2O (C00001, H2O)
  Ammonia (C00014, NH3)
  L-Aspartyl-protein (C21458, C6H9N2O5R(C2H2NOR)n)
  L-Asparaginyl-protein (C21465)

## Substrate-product pairs
  L-Aspartyl-protein / L-Asparaginyl-protein (RC00010)

## Enzymes
  protein N-terminal asparagine amidohydrolase (EC 3.5.1.121)

## Orthologs
  protein N-terminal asparagine amidohydrolase (NTAN1, K14662): human NTAN1; Arabidopsis AT2G44420

## Cross-references
  RHEA: 50679
